FH: innate immunity interactions
Curated in InnateDB. Organism: Homo sapiens.

C3 physically interacts with FH (physical interaction). surface plasmon resonance, PMID 21285368
Complex of 3 interactors (physical association). x-ray crystallography, PMID 21285368